An enzyme

## Reaction
sn-glycerol 3-phosphate + NAD+ = glycerone phosphate + NADH + H+

## Reactions in KEGG
sn-Glycerol 3-phosphate + NAD+ <=> Glycerone phosphate + NADH + H+ (R00842)

## Substrates
sn-glycerol 3-phosphate; NAD+

## Products
glycerone phosphate; NADH; H+

## Pathways
Glycerophospholipid metabolism (map00564)
Metabolic pathways (map01100)
Biosynthesis of secondary metabolites (map01110)

Name of this enzyme: glycerol-3-phosphate dehydrogenase (NAD+)
EC 1.1.1.8
Class: Oxidoreductases > Acting on the CH-OH group of donors > With NAD+ or NADP+ as acceptor
Systematic name: sn-glycerol-3-phosphate:NAD+ 2-oxidoreductase
Also called: alpha-glycerol phosphate dehydrogenase (NAD+); alpha-glycerophosphate dehydrogenase (NAD+); glycerol 1-phosphate dehydrogenase; glycerol phosphate dehydrogenase (NAD+); glycerophosphate dehydrogenase (NAD+); hydroglycerophosphate dehydrogenase; L-alpha-glycerol phosphate dehydrogenase; L-alpha-glycerophosphate dehydrogenase; L-glycerol phosphate dehydrogenase; L-glycerophosphate dehydrogenase (ambiguous); NAD+-alpha-glycerophosphate dehydrogenase; NAD+-dependent glycerol phosphate dehydrogenase; NAD+-dependent glycerol-3-phosphate dehydrogenase; NAD+-L-glycerol-3-phosphate dehydrogenase; NAD+-linked glycerol 3-phosphate dehydrogenase; NADH-dihydroxyacetone phosphate reductase; glycerol-3-phosphate dehydrogenase (NAD+); L-glycerol-3-phosphate dehydrogenase (ambiguous)

## Comment
Also acts on propane-1,2-diol phosphate and glycerone sulfate (but with a much lower affinity).

## Orthologs
glycerol-3-phosphate dehydrogenase (NAD+) (GPD1, K00006): human GPD1L, GPD1; budding yeast GPD1, GPD2; Arabidopsis GLY1, GPDHC1, AT3G07690, GPDHp

## History
EC 1.1.1.8 created 1961, modified 2005

## References
Baranowski T. alpha-Glycerophosphate dehydrogenase. In: Boyer PD, Lardy H, Myrback K (eds). The Enzymes. 2nd ed. Vol. 7. New York: Academic Press; 1963. p. 85-96.
Brosemer RW and Kuhn RW. Comparative structural properties of honeybee and rabbit alpha-glycerophosphate dehydrogenases. Biochemistry 8:2095-105 (1969) PMID:4307630
O'Brien SJ and MacIntyre RJ. The  -glycerophosphate cycle in Drosophila melanogaster. I. Biochemical and developmental aspects. Biochem Genet 7:141-61 (1972) PMID:4340553
Warkentin DL and Fondy TP. Isolation and characterization of cytoplasmic L-glycerol-3-phosphate dehydrogenase from rabbit-renal-adipose tissue and its comparison with the skeletal-muscle enzyme. Eur J Biochem 36:97-109 (1973) PMID:4200180
Albertyn J et al. Purification and characterization of glycerol-3-phosphate dehydrogenase of Saccharomyces cerevisiae. FEBS Lett 308:130-2 (1992) PMID:1499720
Koekemoer TC et al. Isolation and characterization of adipose tissue glycerol-3-phosphate dehydrogenase. Int J Biochem Cell Biol 27:625-32 (1995) PMID:7671141
